Automatic matches of the figure's words to Homo sapiens gene names (unchecked): GRB2, CBL, CRK, MIR221, FAS, FOXO1, INSR, INS, PDK1, PDK2, GSK3B, TSC2, TSC1, RHEB, BAD, MTOR, EIF4E, ELK1, MAFA
Automatic matches of the figure's words to Mus musculus gene names (unchecked): Grb2, Cbl, Crk, Acc, Mir221, Fas, Hk, Foxo1, Insr, Pdk1, Pdk2, Tsc2, Tsc1, Rheb, Lar, Bad, Mtor, Eif4e, ras, Elk1, Mafa

Caption: Association between miRNAs of interest and their predicted targets in the insulin signaling pathway (A) and Type II diabetes mellitus pathway (B). Transcripts whose expression correlated significantly (p < 0.05) with the miRNAs of interest and whose levels were independently and significantly associated with the targeting miRNA in the fully adjusted regression model* are marked with grey boxes. MicroRNAs whose expression correlated positively with glucose/insulin/HbA1c are indicated in red, while those with a negative correlation or down-regulation in individuals with IFG in comparison to NG are indicated in blue. Positive correlation between miRNA and its target mRNA is marked with and negative correlation with . *Statistical model: Stepwise AIC linear regression model including the miRNA of interest, age, sex, BMI, leukocyte count, erythrocyte count, thrombocyte count, glycemic status, glucose insulin, as well as HbA1c levels, HbA1c%, and HOMA2 IR index statistically predicting the mRNA target.
Paper: Whole blood microRNA levels associate with glycemic status and correlate with target mRNAs in pathways important to type 2 diabetes. Nina Mononen, et al. Sci Rep. 2019;9:8887. PMC6586838, F2
Pathway figure: Association between miRNAs of interest and their predicted targets in the insulin signaling pathway (A) and Type II diabetes mellitus pathway (B)
